One subsystem of iECED1_1282, a genome-scale metabolic model of Escherichia coli ED1a: 8 reactions and 10 genes.

1. Isocitrate lyase, EC 4.1.3.1
   Isocitrate → Glyoxylate + Succinate  (cytosol)
   Genes: aceA [ECED1_4722]

2. Malate synthase, EC 2.3.3.9
   Acetyl-CoA + Glyoxylate + H2O → Coenzyme A + H+ + L-Malate  (cytosol)
   Genes: aceB [ECED1_4721] or glcB [ECED1_3618]

3. Malic enzyme (NAD), EC 1.1.1.38, 1.1.1.39
   L-Malate + Nicotinamide adenine dinucleotide → CO2 + Nicotinamide adenine dinucleotide - reduced + Pyruvate  (cytosol)
   Genes: sfcA [ECED1_1632]

4. Malic enzyme (NADP), EC 1.1.1.40
   L-Malate + Nicotinamide adenine dinucleotide phosphate → CO2 + Nicotinamide adenine dinucleotide phosphate - reduced + Pyruvate  (cytosol)
   Genes: maeB [ECED1_2896]

5. Inorganic diphosphatase, EC 3.6.1.1
   H2O + Diphosphate → H+ + 2 Phosphate  (cytosol)
   Genes: surE [ECED1_3200] or ppa [ECED1_5082] or ppx [ECED1_2926]

6. Inorganic triphosphatase, EC 3.6.1.25
   H2O + Inorganic triphosphate → H+ + Phosphate + Diphosphate  (cytosol)
   Genes: ppx [ECED1_2926] or surE [ECED1_3200]

7. Phosphoenolpyruvate carboxylase, EC 4.1.1.31
   CO2 + H2O + Phosphoenolpyruvate → H+ + Oxaloacetate + Phosphate  (cytosol)
   Genes: ppc [ECED1_4661]

8. Phosphoenolpyruvate carboxykinase, EC 4.1.1.49
   ATP + Oxaloacetate → ADP + CO2 + Phosphoenolpyruvate  (cytosol)
   Genes: pck [ECED1_4063]

Genes: aceA, aceB, glcB, sfcA, maeB, surE, ppa, ppx, ppc, pck

Subsystem: Anaplerotic Reactions